Organism: Homo sapiens

Regulation collected from pathway and interaction resources:
1. SPOP (Speckle-type POZ protein) inhibits [this gene product] [HINT, HPRD, SIGNOR; PMID 15121856, 30449689, 33894201, 20811152]
2. GSK3B (Glycogen synthase kinase-3 beta) inhibits [this gene product] [SIGNOR; PMID 16407209, 19833727]
3. HIPK2 (Homeodomain-interacting protein kinase 2) acts on [this gene product] [SIGNOR, Sparser, dbPTM, iPTMnet; PMID 20637728, 28036027]
4. PCIF1 (mRNA (2'-O-methyladenosine-N(6)-)-methyltransferase) inhibits [this gene product] [HINT, HPRD, Wang; PMID 17126328, 28036027]
5. MAPK9 (Mitogen-activated protein kinase 9) acts on [this gene product] [PhosphoSite, iPTMnet; PMID 12810726]
6. PRKDC (DNA-dependent protein kinase catalytic subunit) inhibits [this gene product] [PhosphoSite, SIGNOR, iPTMnet; PMID 16166097]
7. STK4 (Serine/threonine-protein kinase 4) inhibits [this gene product] [REACH, RLIMS-P, SIGNOR, Sparser; PMID 24633305]
8. XRCC5 (DNA repair protein Ku80) inhibits [this gene product] [SIGNOR; PMID 16166097]
9. Signalling regulators without a cited paper, each activates [this gene product]: FOXA2, HNF1A, MAPK11, SP1 [Wang]; PRKACA [KEGG]
10. Signalling regulators without a cited paper, each inhibits [this gene product]: FOXO1 [Wang]
11. Signalling regulators without a cited paper, each acts on [this gene product]: MAPK1, MAPK14 [PhosphoSite, iPTMnet]; PASK [iPTMnet]
12. [this gene product] ([this gene product]) induces transcription of [this gene product] [ExTRI, HTRI, HTRIdb, TFactS, TRRD, DoRothEA confidence A; PMID 10499550, 10537169, 11181516, 11457885, 11590182, 12525833, 12684063, 15121856, 16630561, 17150967, 17259388, 17403901, 18538137, 20448145, 20802254, 20811152, 21081123, 21108535, 21652712, 21779870, 21821004, 22669743, 23331010, 24290880, 24371999, 9252422]
13. FOXA2 (Hepatocyte nuclear factor 3-beta) induces transcription of [this gene product] [ExTRI, KEGG, Pavlidis2021, TFactS, TFe, DoRothEA confidence A; PMID 10652343, 11278466, 11875061, 12052878, 12970316, 17510498, 19141476, 21385937]
14. FOXO1 (Forkhead box protein O1) represses transcription of [this gene product] [ExTRI, GOA, NTNU.Curated; PMID 12219087, 12488434, 17510498, 21335550, 21533167]
15. MAFA (Transcription factor MafA) induces transcription of [this gene product] [ExTRI, GEREDB, KEGG, SIGNOR; PMID 17149590, 17259388, 18522939, 23863625]
16. PPARA (Peroxisome proliferator-activated receptor alpha) induces transcription of [this gene product] [ExTRI, GEREDB, NTNU.Curated; PMID 17991720, 18718916, 19039651, 20644547]
17. PPARG (Peroxisome proliferator-activated receptor gamma) induces transcription of [this gene product] [ExTRI, GEREDB, NTNU.Curated; PMID 16489446, 18718916, 19237535, 20332343]
18. NEUROD1 (Neurogenic differentiation factor 1) induces transcription of [this gene product] [ExTRI, Pavlidis2021; PMID 17259388, 20448145, 9230347]
19. SREBF1 (Sterol regulatory element-binding protein 1) represses transcription of [this gene product] [ExTRI, GEREDB, NTNU.Curated, TRRUST, DoRothEA confidence D; PMID 16091421, 16644917, 21652712]
20. HNF1A (Hepatocyte nuclear factor 1-alpha) induces transcription of [this gene product] [DoRothEA-A, ExTRI, HTRI, HTRIdb, NTNU.Curated, TFactS, DoRothEA confidence A; PMID 11278466, 11590182]
21. NKX6-1 (Homeobox protein Nkx-6.1) represses transcription of [this gene product] [ExTRI, GEREDB, KEGG; PMID 21108535, 9230347]
22. PAX6 (Paired box protein Pax-6) induces transcription of [this gene product] [ExTRI, KEGG, Pavlidis2021; PMID 12052878, 15180990]
23. SOX9 (Transcription factor SOX-9) induces transcription of [this gene product] [ExTRI, NTNU.Curated, Pavlidis2021; PMID 20448145, 21829703]
24. ATF3 (Cyclic AMP-dependent transcription factor ATF-3) represses transcription of [this gene product] [ExTRI, NTNU.Curated; PMID 21821004]
25. ATF6 (Cyclic AMP-dependent transcription factor ATF-6 alpha) represses transcription of [this gene product] [GEREDB, TRRUST, DoRothEA confidence D; PMID 18450959]
26. EGR1 (Early growth response protein 1) induces transcription of [this gene product] [ExTRI, NTNU.Curated; PMID 17150967]
27. FOXA1 (Hepatocyte nuclear factor 3-alpha) induces transcription of [this gene product] [ExTRI, GEREDB, NTNU.Curated, TFe, DoRothEA confidence A; PMID 19141476]
28. HCFC1 (Host cell factor 1) induces transcription of [this gene product] [GOA; PMID 24250814]
29. KLF11 (Krueppel-like factor 11) induces transcription of [this gene product] [DoRothEA-A, HTRI, HTRIdb, PAZAR, TRRUST, DoRothEA confidence A; PMID 19843526]
30. MAF (Transcription factor Maf) induces transcription of [this gene product] [Pavlidis2021; PMID 12551916]
31. NR3C1 (Glucocorticoid receptor) represses transcription of [this gene product] [ExTRI, NTNU.Curated; PMID 23274887]
32. ONECUT1 (Hepatocyte nuclear factor 6) induces transcription of [this gene product] [ExTRI, KEGG; PMID 12781686]
33. USF2 (Upstream stimulatory factor 2) induces transcription of [this gene product] [RegNetwork, TRED, TRRUST, DoRothEA confidence A; PMID 10393088]
34. Phosphorylation at Thr11 by PRKDC [PhosphoSite, SIGNOR; PMID 16166097]; STK4 [REACH, RLIMS-P, SIGNOR, Sparser; PMID 24633305]
35. Phosphorylation at Ser61 by GSK3B [SIGNOR; PMID 16407209]; MAPK14 [PhosphoSite]; MAPK1 [PhosphoSite]; MAPK9 [PhosphoSite]
36. Phosphorylation at Ser66 by GSK3B [SIGNOR; PMID 16407209]; MAPK14 [PhosphoSite]; MAPK1 [PhosphoSite]; MAPK9 [PhosphoSite]
37. Phosphorylation at Ser268 by HIPK2 [SIGNOR, Sparser, dbPTM; PMID 20637728, 28036027]; GSK3B [SIGNOR; PMID 19833727]
38. Phosphorylation at Ser272 by GSK3B [SIGNOR; PMID 19833727]
39. Binding partners, no direction known: MAFA [HINT, HPRD; PMID 15664999, 15665000]; PBX1 [LMPID, SPIKE; PMID 8524276]; [this gene product] [HINT, HPRD; PMID 15664999, 15665000]

Intercellular roles and location: intracellular, secreted
SIGNOR pathways: Insulin Signaling
NetPath pathways: Advanced glycation end-products (AGE/RAGE)

Target: PDX1
Identifier: P52945
Protein name: Pancreas/duodenum homeobox protein 1